MNXR207220: reaction in the MetaNetX namespace

Reaction: (2S)-hydroxybutanoate [side 1] + acetoacetate [side 2] = (2S)-hydroxybutanoate [side 2] + acetoacetate [side 1]
Mass and charge balanced. Transport between compartments.
Compounds:
- (2S)-hydroxybutanoate (MNXM1363881; chebi:73709), C4H7O3, charge -1, SMILES CC[C@H](O)C(=O)[O-]
- acetoacetate (MNXM729595; chebi:13705), C4H5O3, charge -1, SMILES CC(=O)CC(=O)[O-]

The same reaction in each source database:
- VMH r2085: 2-Hydroxybutyrate [extracellular] + Acetoacetate [cytosol] => 2-Hydroxybutyrate [cytosol] + Acetoacetate [extracellular]
